Leucovorin
KEGG drug group DG02073
Also called: Folinic acid

Members:
  D07986  Folinic acid (BAN)
  D01211  Leucovorin calcium (USP); Calcium folinate (JP18)  <JP/US>
  D07987  Folinic acid calcium salt pentahydrate
